Pathway figure: Metabolic phenotype of prostate cancer cells
Paper: Advances and Perspectives in Prostate Cancer Biomarker Discovery in the Last 5 Years through Tissue and Urine Metabolomics. Ana Rita Lima, et al. Metabolites. 2021 Mar;11(3):181. PMC8003702, F1

Caption: Schematic representation of the metabolic phenotype of prostate cancer cells. Red indicates increase in either metabolites or metabolic pathway flux and green indicates decrease in either metabolites or metabolic pathway flux. Underline indicates changes especially important in advanced PCa. The dashed lines represent multiple steps reactions. (α-KG, alpha-ketoglutarate; Ac-CoA, acetyl-coenzyme A; Chol, choline; G6P, glucose-6-phosphate; GNMT, glycine N-methyltransferase; Isocit, isocitrate; Met, methionine; NO, nitric oxide; OAA, oxaloacetate; PCs, phosphatidylcholines; PEs, phosphatidylethanolamines; PPP, pentose phosphate pathway; R5P, ribose-5-phosphate; SAH, S-adenosylhomocysteine; SAM, S-adenosylmethionine; SARDH, sarcosine dehydrogenase; TCA cycle, tricarboxylic acid cycle).
